Organism: Homo sapiens
Source: CORUM
Cell line: HEK293 cells
Purification: coimmunoprecipitation
Reference: PMID 16601073

Subunits (2):
- DRD1 (dopamine receptor D1): D(1A) dopamine receptor
- GHSR (growth hormone secretagogue receptor): Growth hormone secretagogue receptor type 1

Complex: DRD1-GHSR1a complex
Ghrelin amplifies dopamine signaling by inducing the formation of growth hormone secretagogue receptor/dopamine receptor subtype 1 complexes. GHSR is alternatively spliced, the splice variant in this complex is variant 1a.
Synonyms: D1R-GHSR1a complex; GHSR1a-DRD1 complex; GHSR1a-Dopamine D1 receptor complex
Functions: G protein-coupled receptor signaling pathway; G protein-coupled dopamine receptor signaling pathway; cAMP-mediated signaling; energy homeostasis
